response regulator aspartate phosphatase H
KEGG ortholog K06366
Symbol: rapH
EC: 3.1.-.-

Pathways:
- Quorum sensing (map02024)

Genes in model organisms:
- Bacillus subtilis subsp. subtilis 168: rapH

References:
- Hayashi K et al. Bacillus subtilis RghR (YvaN) represses rapG and rapH, which encode inhibitors of expression of the srfA operon. Mol Microbiol 59:1714-29 (2006) doi:10.1111/j.1365-2958.2006.05059.x
